Phosphatidylethanolamine biosynthesis in Aliivibrio fischeri (strain ATCC 700601 / ES114) (Vibrio fischeri)

Class: Phospholipid metabolism

Sub-pathway: phosphatidylethanolamine from CDP-diacylglycerol
Step 2 of 2: Phosphatidylserine decarboxylase proenzyme, gene psd (VF_2331), UniProt Q5E2C0, EC 4.1.1.65
  a 1,2-diacyl-sn-glycero-3-phospho-L-serine + H(+) = a 1,2-diacyl-sn-glycero-3-phosphoethanolamine + CO2 [RHEA:20828]
  Cofactors: pyruvate
  Location: Cell membrane; Peripheral membrane protein
  Function: Catalyzes the formation of phosphatidylethanolamine (PtdEtn) from phosphatidylserine (PtdSer).
  Evidence for the pathway: by sequence model
